HOXC12
Organism: Homo sapiens
Identifier: P31275
Protein name: Homeobox protein Hox-C12

Regulation collected from pathway and interaction resources:
EZH2 (Histone-lysine N-methyltransferase EZH2) induces transcription of HOXC12 [IntAct; PMID 25417162]

Intercellular roles and location: intracellular